One subsystem of iECABU_c1320, a genome-scale metabolic model of Escherichia coli ABU 83972: 4 reactions and 4 genes.

1. Glyoxalate carboligase, EC 4.1.1.47
   2 Glyoxylate + H+ -> 2-Hydroxy-3-oxopropanoate + CO2  (cytosol)
   Genes: gcl [ECABU_c05870]
   Rhea 10138, 10139; KEGG R00013; MetaNetX MNXR100303

2. Glycerate kinase, EC 2.7.1.31
   ATP + (R)-Glycerate -> 3-Phospho-D-glycerate + ADP + H+  (cytosol)
   Genes: glxK [ECABU_c05930]
   Rhea 23518, 23519; KEGG R01514; MetaNetX MNXR100328

3. Glycolate dehydrogenase (NAD), EC 1.1.1.79, 1.1.1.26, 1.1.1.29
   Glyoxylate + H+ + Nicotinamide adenine dinucleotide - reduced -> Glycolate + Nicotinamide adenine dinucleotide  (cytosol)
   Genes: yiaE [ECABU_c39960] or ycdW [ECABU_c12480]
   Rhea 18231, 18230; KEGG R00717; MetaNetX MNXR100331

4. Glycolate dehydrogenase (NADP), EC 1.1.1.79
   Glyoxylate + H+ + Nicotinamide adenine dinucleotide phosphate - reduced -> Glycolate + Nicotinamide adenine dinucleotide phosphate  (cytosol)
   Genes: ycdW [ECABU_c12480] or yiaE [ECABU_c39960]
   Rhea 10995, 10994; KEGG R00465; MetaNetX MNXR100332

Subsystem: Glyoxylate Metabolism